MNXR179622: RXNQT-4157

Reaction: CO2 (MNXM13) + CPDQT-17 (MNXM507102) = 4-hydroxy-3-(all-trans-nonaprenyl)benzoate (MNXM733462)
Not balanced or not checked.
Compounds:
- CO2 (MNXM13; chebi:16526), CO2, charge 0, SMILES O=C=O
- CPDQT-17 (MNXM507102; seedM:cpd29744)
- 4-hydroxy-3-(all-trans-nonaprenyl)benzoate (MNXM733462; chebi:84502), C52H77O3, charge -1, SMILES CC(C)=CCC/C(C)=C/CC/C(C)=C/CC/C(C)=C/CC/C(C)=C/CC/C(C)=C/CC/C(C)=C/CC/C(C)=C/CC/C(C)=C/CC1=CC(C(=O)[O-])=CC=C1O

The same reaction in each source database:
- ModelSEED rxn31065 (RXNQT-4157; reac_1275): Nonaprenyl-4-hydroxybenzoate = CO2 + CPDQT-17
